momilactone A biosynthesis

12 reactions in ModelSEED biochemistry, ordered through shared intermediates.

1. 9beta-pimara-7,15-diene,NADPH:oxygen 19-oxidoreductase (rxn16703): NADPH + O2 + H+ + 9beta-Pimara-7,15-diene => H2O + NADP + 9beta-Pimara-7,15-dien-19-ol. EC 1.14.13.144
2. 9beta-pimara-7,15-dien-19-ol,NADPH:oxygen 19-oxidoreductase (rxn16704): NADPH + O2 + H+ + 9beta-Pimara-7,15-dien-19-ol => 2 H2O + NADP + 9beta-Pimara-7,15-dien-19-al. EC 1.14.13.144
3. 9beta-pimara-7,15-dien-19-al,NADPH:oxygen 19-oxidoreductase (rxn16705): NADPH + O2 + 9beta-Pimara-7,15-dien-19-al => H2O + NADP + 9beta-Pimara-7,15-dien-19-oate. EC 1.14.13.144
4. R09118 (rxn15983): 9beta-Pimara-7,15-dien-19-oate <=> 3beta-Hydroxy-9beta-pimara-7,15-diene-19,6beta-olide
5. 3beta-hydroxy-9beta-pimara-7,15-diene-19,6beta-olide:NAD+ oxidoreductase (rxn14153): NAD + 3beta-Hydroxy-9beta-pimara-7,15-diene-19,6beta-olide <=> NADH + H+ + Momilactone A. EC 1.1.1.295
6. (-)-9beta-pimara-7,15-diene monooxygenase (rxn43535): O2 + 9beta-Pimara-7,15-diene + Reduced flavin <=> H2O + H+ + Flavin + 9beta-Pimara-7,15-dien-19-ol
7. (-)-9beta-pimara-7,15-dien-19-ol dehydrogenase (rxn45302): O2 + Reduced flavin + 9beta-Pimara-7,15-dien-19-ol <=> 2 H2O + H+ + Flavin + 9beta-Pimara-7,15-dien-19-al
8. (-)-9beta-pimara-7,15-dien-19-al monooxygenase (rxn48026): O2 + Reduced flavin + 9beta-Pimara-7,15-dien-19-al <=> H2O + 2 H+ + Flavin + 9beta-Pimara-7,15-dien-19-oate
9. syn-pimaradiene 6-hydroxylase (rxn44072): O2 + 9beta-Pimara-7,15-diene + Reduced flavin <=> H2O + H+ + Flavin + 6beta-hydroxy-9beta-pimara-7,15-diene
10. unnamed reaction (rxn46405): 6beta-hydroxy-9beta-pimara-7,15-diene => 3beta-Hydroxy-9beta-pimara-7,15-diene-19,6beta-olide
11. 3beta-hydroxy-9beta-pimara-7,15-diene-19,6beta-olide:NADP+ oxidoreductase (rxn14239): NADP + 3beta-Hydroxy-9beta-pimara-7,15-diene-19,6beta-olide <=> NADPH + H+ + Momilactone A. EC 1.1.1.295
12. momilactone A synthase (rxn25484): 3beta-Hydroxy-9beta-pimara-7,15-diene-19,6beta-olide + NAD-P-OR-NOP <=> H+ + Momilactone A + NADH-P-OR-NOP. EC 1.1.1.295

Classes: Terpenoid Phytoalexin Biosynthesis; Phytoalexin Biosynthesis; Secondary Metabolite Biosynthesis